Text mining of the figure suggests these Homo sapiens genes: CPTP, CERK, CERT1, ACER2, ACER1, CERS3, CERS5, CERS2, CERS4, CERS1, ACER3

Caption: Schematic of metabolic building blocks within the sphingolipid pathway and their subcellular localization. The sphingolipid pathway can be schematically organized in different blocks which represent both metabolic nodes and subcellular compartments. The first steps of the de novo sphingolipid metabolism occur in the endoplasmic reticulum (ER) to form ceramide (reactions in blue). Ceramide then gets transported to the Golgi via CERT1 or vesicular trafficking. In the Golgi, complex sphingolipids are produced (reactions in black) and are then transported to the plasma membrane. In the plasma membrane, ceramide can be converted into either sphingosine or sphingomyelin (SM) and vice versa (reactions in green). Sphingosine in the plasma membrane can also be converted into sphingosine-1-phosphate (S1P) by plasma membrane-associated sphingosine kinase 1 (SK1). S1P at the plasma membrane can then be transported in the extracellular space by dedicated proteins such as Spinster homologue 2. From the plasma membrane, sphingolipids are recycled into the endo/lysosomal pathway where they are progressively broken down to form sphingosine (reactions in red). Lysosomal sphingosine can either 1) re-enter sphingolipid synthesis via conversion into ceramide (and eventually complex sphingolipids) or 2) be converted into (S1P). S1P can then be irreversibly broken down by the S1P lyase into ethanolamine-1-phosphate and hexadecenal with the only known exit reaction from the sphingolipid pathway. In addition to ER, Golgi, PM and lysosomes, evidence indicate the existence of discreet sphingolipid metabolic nodes in the mitochondria and nuclei. Abbreviations used are defined in the main text. CPTP: the recently identified C1P transfer protein. The dashed arrow from C1P to ceramide indicate a step not well characterized
Paper: The bioactive sphingolipid playbook. A primer for the uninitiated as well as sphingolipidologists. Yusuf A. Hannun, et al. J Lipid Res. 2025 Jun;66(6). PMC12255454, F7
Pathway figure: Metabolic building blocks within the sphingolipid pathway and their subcellular localization
